Curated chemical-gene interactions, Comparative Toxicogenomics Database
Organism: Homo sapiens

The compound results in decreased activity of protein:
- DPYD (PMID 17699726)

Interactions in context:
- DPYD results in increased susceptibility to [Fluorouracil co-treated with the compound] (PMID 12044515)
- the compound affects the reaction [DPYD protein results in increased susceptibility to Fluorouracil] (PMID 15993511)
- the compound inhibits the reaction [DPYD protein results in decreased susceptibility to Fluorouracil] (PMID 15949589)
- the compound inhibits the reaction [DPYD protein results in increased degradation of Fluorouracil] (PMID 19093184)
- the compound inhibits the reaction [DPYD protein results in increased metabolism of Fluorouracil] (PMID 15993511)

Effects on cell and tissue processes:
- the compound promotes the reaction [Fluorouracil results in decreased cell population proliferation], in Pleural Cavity, Epithelium, Cell Line, Tumor (PMID 21079960)

Compound: gimeracil (MeSH C104201)
